Pathway figure: Agent that activates the cascade in the MAPK pathway, which can lead to TJs opening or assembly
Paper: Progress in Mycotoxins Affecting Intestinal Mucosal Barrier Function. Zhihua Ren, et al. Int J Mol Sci. 2019 Jun;20(11):2777. PMC6600655, F1
Candidate Homo sapiens genes, from OCR of the figure and alias matching: TGFB3, MMP7, EGF, HGF, C2

Caption: The agent that activates the cascade in the MAPK pathway, which can lead to TJs opening or assembly. The uppermost portion of the figure indicates the activators of the MAPK pathway that leads to TJs disassembly (red) or that favor TJs tightening (blue). The hierarchical organization of MAP signaling cascades into three-tiered modules of MAPKKK, MAPKK and MAPK is shown [].
